Automatic matches of the figure's words to Homo sapiens gene names (unchecked): FAS, FADD, BCR, BACH2, CD28, FOXP3, CD80, STAT5B, APC, STAT3, CD86, LRBA

Caption: Summary of the molecular mechanisms leading to immune dysregulation syndromes. The molecular mechanisms associated with the development of immune dysregulation in disorders with ineffective apoptosis. When the first apoptosis signal (FAS) binds FAS ligand (FASL), the apoptotic pathway is initiated, as FAS‐associated protein with death domain (FADD) promotes the activation of pro‐caspase 8 and pro‐caspase 10, responsible for the initiation of apoptosis. In autoimmune lymphoproliferative syndrome‐FAS (ALPS‐FAS), ALPSFASL) and ALPS‐caspase 10 (CASP10) the molecular defect is responsible for an impairment of the first molecular steps of the apoptotic cascade. Protein kinase C δ (PKC‐δ) promotes the apoptosis through a caspase‐3 dependent mechanism, and acts by down‐regulating the B cell receptor (BCR) and T cell receptor (TCR) signaling, thus reducing the lymphocyte proliferation. Therefore, in PKC‐δ deficiency (PKCD) the apoptotic defect is accompanied by enhanced lymphocyte proliferation. (b) Mechanisms responsible for immune dysregulation and lymphadenopathy in diseases affecting regulatory T cells (Tregs) functioning. Forkhead box protein 3 (FoxP3), which is deficient in immune dysregulation, polyendocrinopathy, enteropathy, X‐linked (IPEX), is central for Tregs proliferation and activity. CD25 is important in activating interleukin (IL)‐2‐dependent signaling, and therefore in promoting the transcription of FoxP3, which is impaired in CD25 deficiency. Signal transducer and activator of transcription (STAT)‐5b is an activator of FoxP3, which is inhibited by STAT‐3. In STAT‐3 gain‐of‐function (GOF), the enhanced inhibition of STAT‐5 finally leads to reduced FoxP3 activity and Tregs proliferation. Also, the BTB domain and CNC homolog 2 (BACH‐2) has a role in promoting Treg proliferation, which is altered in patients with BACH2‐related immunodeficiency and autoimmunity (BRIDA). Cytotoxic T lymphocyte antigen 4 (CTLA‐4), through interaction with the co‐stimulatory molecules CD80/CD86 on the antigen‐presenting cells (APC) surface, reducing their availability for the interaction with CD28 expressed by T cells. CTLA‐4 deficiency results in ineffective inhibition of co‐stimulatory signaling, leading to enhanced activation of T cells. Finally, lipopolysaccharide‐responsive and beige‐like anchor (LRBA) inhibits the lysosomal degradation of CTLA‐4, and in LRBA deficiency with autoantibodies, Treg cell defects, autoimmune infiltration and enteropathy (LATAI) a secondary CTLA‐4 deficiency is observed
Paper: Lymphadenopathy at the crossroad between immunodeficiency and autoinflammation: An intriguing challenge. Giorgio Costagliola, et al. Clin Exp Immunol. 2021 Sep;205(3):288-305. PMC8374228, F3
Pathway figure: Lymphadenopathy at the crossroad between immunodeficiency and autoinflammation: An intriguing challenge
